Measured equilibrium constants and enthalpies of enzyme-catalysed reactions
D-galacturonate(aq) = D-tagaturonate(aq)
  Ashwell G.; Wahba A.J.; Hickman J.; J. Biol. Chem.; 235 1559 (1960). Method: enzymatic assay and spectrophotometry. Buffer: phosphate and borate.
  - K' 0.25, T 310.15 K, pH 8, rating C
  - K' 1.4, T 310.15 K, pH 8, rating C
D-glucuronate(aq) = D-fructuronate(aq)
  Ashwell G.; Wahba A.J.; Hickman J.; J. Biol. Chem.; 235 1559 (1960). Method: enzymatic assay and spectrophotometry. Buffer: phosphate and borate.
  - K' 0.82, T 310.15 K, pH 8, rating B

Thermodynamics of the reactions of glucuronate isomerase (EC 5.3.1.12), NIST TECRDB.